ZM 230487
Cavia porcellus, Comparative Toxicogenomics Database, MeSH C088450

ZM 230487 results in decreased activity of protein:
- ALOX5 (PMID 7522174)
